Rtg1p/Rtg3p complex
Organism: Saccharomyces cerevisiae S288C
Source: CYC2008 curated catalogue

Subunits:
RTG1
RTG3

Method: Reconstituted Complex
References: PMID 9032238